# Coagulation factor VII (gene F7, UniProt P22457, BMDBP01306)

Organism: Bos taurus
Type: enzyme
EC: 3.4.21.21
General function: Involved in calcium ion binding
Specific function: Initiates the extrinsic pathway of blood coagulation. Serine protease that circulates in the blood in a zymogen form. Factor VII is converted to factor VIIa by factor Xa, factor XIIa, factor IXa, or thrombin by minor proteolysis. In the presence of tissue factor and calcium ions, factor VIIa then converts factor X to factor Xa by limited proteolysis. Factor VIIa will also convert factor IX to factor IXa in the presence of tissue factor and calcium.

## Associated metabolites
Calcium